aureobasidin A1 biosynthetic gene cluster (FunBGCs FBGC00591)

Organism: Aureobasidium pullulans BP-1938
Core enzymes: NRPS

Genes, in cluster order
- aba1 (ACJ04424.1; 11659 aa, +): nonribosomal peptide synthetase Aba1

References: PMID 19084058, doi:10.1016/j.gene.2008.11.011